iKS1317 (BioModels BIOMD0000001087): Steroid biosynthesis
Organism: an unnamed organism
2 reactions.
The model assigns no subsystems; reactions are grouped by the KEGG pathway of their KEGG reaction, so a group may be only a fragment of its pathway.

reaction | equation | compartment | EC | gene rule | PMID
farnesyl-diphosphate:farnesyl-diphosphate farnesyltransferase | 2 Farnesyl diphosphate ⇌ Diphosphate + Presqualene diphosphate | cytoplasm | 2.5.1.21 | - | -
presqualene-diphosphate diphosphate-lyase (reducing, squalene-forming) | H+ + NADPH + Presqualene diphosphate ⇌ NADP+ + Diphosphate + Squalene | cytoplasm | 2.5.1.21 | - | -